# cg0800 regulon

Organism: Corynebacterium glutamicum ATCC 13032
Source: CoryneRegNet 7

Activated targets (3):
Operon starting at cg0759
  - prpC2 (cg0762): experimental, PMID 17653710, 21933687
  - prpD2 (cg0759): experimental, PMID 17653710, 21933687
  - prpB2 (cg0760): experimental, PMID 17653710, 21933687
